# MCM complex
KEGG module M00285
Type: Structural complex
This entry has been withdrawn from the current release.

Required orthologs, block by block:
(1) complex of DNA replication licensing factor MCM2 (MCM2, K02540) + DNA replication licensing factor MCM3 (MCM3, K02541) + DNA replication licensing factor MCM4 (MCM4, CDC54, K02212) + DNA replication licensing factor MCM5 (MCM5, CDC46, K02209) + DNA replication licensing factor MCM6 (MCM6, K02542) + DNA replication licensing factor MCM7 (MCM7, CDC47, K02210) Genes: human MCM2, MCM3, MCM4, MCM5, MCM6, MCM7; budding yeast MCM2, MCM3, MCM4, MCM5, MCM6, MCM7; Arabidopsis MCM2, MCM3, MCM4, MCM5, MCM6, PRL.

Logical definition:
K02540+K02541+K02212+K02209+K02542+K02210
